Improvement of gut-vascular barrier by terlipressin reduces bacterial translocation and remote organ injuries in gut-derived sepsis
Improvement of gut-vascular barrier by terlipressin reduces bacterial translocation and remote organ injuries in gut-derived sepsis. Zenan Chang, et al. Front Pharmacol. 2022;13:1019109. PMC9585222, F7

A schematic outlining of terlipressin protecting GVB from bacterial translocation into blood and TP/V1/PI3K/β-catenin signaling pathway in sepsis.

Automatic matches of the figure's words to Homo sapiens gene names (unchecked): CDH5, GSK3B, CTNNB1
